Reaction: 2 Hydroxyphenylacetyl CoA + H2O = (2-hydroxyphenyl)acetate + CoA
Not balanced or not checked.
Compounds:
- 2 Hydroxyphenylacetyl CoA (MNXM148614; biggM:2hphaccoa)
- H2O (WATER; mnx:WATER), H2O, charge 0, SMILES [H]O[H]
- (2-hydroxyphenyl)acetate (MNXM2160; chebi:62423), C8H7O3, charge -1, SMILES O=C([O-])CC1=CC=CC=C1O
- CoA (MNXM727276; chebi:57287), C21H32N7O16P3S, charge -4, SMILES CC(C)(COP(=O)([O-])OP(=O)([O-])OC[C@H]1O[C@@H](N2C=NC3=C2N=CN=C3N)[C@H](O)[C@@H]1OP(=O)([O-])[O-])[C@@H](O)C(=O)NCCC(=O)NCCS

The same reaction in each source database:
- BiGG: Coenzyme A + 2-Hydroxyphenylacetate = H2O H2O + 2 Hydroxyphenylacetyl CoA C29H42N7O18P3S

Names: Phenylacetyl CoA thioesterase

Source identifiers: BiGG 2PHACTE
MetaNetX MNXR94827
